# Bromodichloromethane
KEGG compound C14708

Properties
- Formula: CHBrCl2
- Exact mass: 161.8639
- Mol weight: 163.83

Cross-references
- CAS: 75-27-4
- PubChem: 17395707
- ChEBI: 34591
- J-GLOBAL: J1.448F
